Organism: Arabidopsis thaliana
Source: Gene Ontology annotations (TAIR)

Repressed targets (1):
- DFL1 (Q9LSQ4), Auxin-responsive GH3 family protein: target of DNA-binding transcription factor activity, direct assay, PMID 25920996; target of negative regulation of DNA-templated transcription, direct assay, PMID 25920996

Regulon: KUA1 regulon
Regulator gene: AT5G47390, myb-like transcription factor family protein
